Pathway figure: Processes of exosome biogenesis, secretion, and uptake
Paper: Unveiling exosomes in combating skin aging: insights into resources, mechanisms and challenges. Chen Liang, et al. Stem Cell Res Ther. 2025;16(NA). PMC12395928, F3

Caption: Processes of exosome biogenesis, secretion, and uptake. Exosomes are derived from almost all cell types and are crucial mediators of intercellular communication. The production of exosomes involves a continuous and temporally orchestrated biological process. The biogenesis of exosomes begins with the invagination of the cell membrane to form early endosomes, which mature into multivesicular bodies (MVBs). These MVBs can either fuse with lysosomes for degradation and recycling or merge with the cell membrane to release exosomes via budding. Exosomes are internalized by the recipient cells, possibly by three main mechanisms, including endocytosis, membrane fusion, and receptor binding, initiating a cascade of cellular events. Exosomes are enriched with a diverse array of conserved components in their membranes, including adhesion molecules, biogenesis-related proteins, membrane transport and fusion proteins, tetraspanning proteins (CD63, CD9), MHC, and other receptors. Exosomes carry specific bioactive molecules, including DNA, miRNAs, lncRNAs, circRNAs, amino acids, metabolites, and proteins. The delivery of these bioactive molecules modulates signaling pathways in recipient cells, enhances cellular repair mechanisms, and reduces UV-induced oxidative stress and inflammatory responses, holding significant potential for maintaining skin homeostasis and decelerating skin aging
